4-Chloromercuribenzenesulfonate
Squalus acanthias, Comparative Toxicogenomics Database, MeSH D002731

4-Chloromercuribenzenesulfonate results in decreased activity of protein:
- CFTR (PMID 16236827)
